Increased, depression
Key event 1346, AOP-Wiki

Level of organisation: Individual
Upstream events: Decreased, neuroplasticity
Taxa (evidence): human (high), rat (high), mouse (high)
Life stages: All life stages (high)
Sex: Unspecific (high)

Part of:
- Network of SSRIs (selective serotonin reuptake inhibitors) (AOP 214, as adverse outcome)
- Mental stress to depression (AOP 221, as adverse outcome)
- Serotonin transporter activation to depression (AOP 224, as adverse outcome)
- Binding of Alpha 1-Adrenergics to Agonists Leading to Depression (AOP 604, as adverse outcome)

How it works:
- Depression usually manifests initially with physical symptoms, such as physical fatigue and sleep disturbances. A depressed mood may also be present. Therapy, in combination with pharmacological treatment, has positive effects when used together, more so than when they are used in isolation. (RE Rakel., 1999); Depression can affect not only one’s own health, but also relationships and cognitive performance, such as learning. As demonstrated, there is significant relevance surrounding depression, since data show a mortality risk higher than that associated with smoking. The lifetime incidence of a depressive episode is 17% in the United States and 13% in Europe. The analysis and interpretation of these data indicate that there is a need for, and relevance of, research addressing this disease (Bitsika et al., 2010; Mykletun et al., 2009; Alonso et al., 2004; Kessier et al., 1994) Depression is common; however, it is serious. It is characterized by a depressed mood, loss of interest in activities previously performed by the individual, an abnormal reduction in energy, and a considerable increase in the risk of suicide. (Malhi e Mann, 2018). According to the DSM-5 classification, there are other types of depression, which include: persistent depressive disorder (previously called dysthymia); disruptive mood dysregulation disorder; premenstrual dysphoric disorder; substance/medication-induced depressive disorder; depressive disorder due to another medical condition; and unspecified depressive disorder (Bains et al., 2023).
-
The causes that lead to the development of depression are multifactorial, involving genetic factors as well as environmental factors that influence the onset of this mental disorder. First-degree relatives of individuals with depression have a threefold higher probability of developing the disorder compared to the general population. It is important to note that depression can also affect individuals without a family history of the disease. In addition to genetic factors, there are other factors that may trigger depression, particularly biological ones. These include neurodegenerative diseases, especially Alzheimer’s and Parkinson’s disease; stroke; multiple sclerosis; seizure disorders; cancer; macular degeneration; and chronic pain, all of which are also associated with depression (Chand et al., 2023; Pham et al., 2019; Namkung et al., 2019).
-
The pathophysiology related to depressive disorder is associated with evidence of a neurochemical imbalance among the neurotransmitters serotonin (5-HT), norepinephrine (NE), dopamine (DA), and glutamate, as well as Brain-Derived Neurotrophic Factor (BDNF) (Chand et al., 2023)

How it is measured or detected:
Depression can be measured or detected through assessments conducted with standardized interviews and specific scoring, as well as through biological markers and brain imaging. Depression can be detected, classified, and also measured through specific questionnaires standardized by the DSM-5, such as the Hamilton Depression Rating Scale (HAM-D), Beck Depression Inventory (BDI), and Patient Health Questionnaire-9 (PHQ-9). Molecular biomarkers are also excellent tools that may assist in detecting depression, such as alterations in serotonin, dopamine, and norepinephrine levels; dysfunction of the HPA axis (cortisol measurement); and measurement of brain-derived neurotrophic factor (BDNF) (Stockings et al., 2015; Costa et al., 2016; Boby et al., 2025., Malik et al., 2021)

Taxonomic applicability:
The increase in depression shows high applicability in mammals, particularly in humans and rodents. Its relevance to other vertebrates is also considerable and biologically plausible (Crawley et al., 2022; Houk et al., 2025).

References:
-
Kessler, R.C., McGonagle, K.A., Zhao, S., et al. (1994), Lifetime and 12-month prevalence of DSM-III-R psychiatric disorders in the United States: Results from the National Comorbidity Survey, Archives of General Psychiatry, 51(1): 8-19, http://dx.doi.org/10.1001/archpsyc.1994.03950010008002.
-
Alonso, J., Angermeyer, M.C., Bernert, S., Bruffaerts, R., Brugha, T.S., Bryson, H. et al. (2004), Prevalence of mental disorders in Europe: results from the European Study of the Epidemiology of Mental Disorders (ESEMeD) project, Acta Psychiatrica Scandinavica. Supplementum, 109(420): 21-27, http://dx.doi.org/10.1111/j.1600-0047.2004.00327.x.
-
Mykletun, A., Bjerkeset, O., Øverland, S., Prince, M., Dewey, M., Stewart, R. (2009), Levels of anxiety and depression as predictors of mortality: the HUNT study, British Journal of Psychiatry, 195: 118-125, http://dx.doi.org/10.1192/bjp.bp.108.054866.
-
Sharpley, C.F. & Bitsika, V. (2010), Joining the dots: neurobiological links in a functional analysis of depression, Behavioral and Brain Functions, 6: 73, http://dx.doi.org/10.1186/1744-9081-6-73
-
Rakel, R.E. (1999), Depression, Primary Care: Clinics in Office Practice, 26(2): 211-224, http://dx.doi.org/10.1016/S0095-4543(08)70003-4
-
Malhi, G.S. & Mann, J.J. (2018), Depression, The Lancet, 392(10161): 2299-2312, http://dx.doi.org/10.1016/S0140-6736(18)31948-2
-
American Psychiatric Association (2013), Diagnostic and Statistical Manual of Mental Disorders: DSM-5, 5th ed., American Psychiatric Publishing, Washington, DC
-
Bains, N. and S. Abdijadid (2023), Major Depressive Disorder, in StatPearls [Internet], StatPearls Publishing, Treasure Island (FL). Disponível em: https://www.ncbi.nlm.nih.gov/books/NBK559078/
-
Chand, S.P. and H. Arif (2023), Depression, in StatPearls [Internet], StatPearls Publishing, Treasure Island (FL). Disponível em: https://www.ncbi.nlm.nih.gov/books/NBK430847/
-
Kennis, M.; Gerritsen, L.; van Dalen, M.; Williams, A.; Cuijpers, P.; Bockting, C. (2015). Prospective biomarkers of major depressive disorder: A systematic review and meta-analysis. Molecular Psychiatry. Disponível em: https://pubmed.ncbi.nlm.nih.gov/25553406/
-
Lopresti, A. L.; Hood, S. D.; Drummond, P. D. (2016). A review of peripheral biomarkers in major depression: The potential of inflammatory and neurotrophic markers. Progress in Neuro-Psychopharmacology & Biological Psychiatry. Disponível em: https://pubmed.ncbi.nlm.nih.gov/27304758/
-
(Autores do artigo ScienceDirect). (2024). Depression diagnosis: EEG-based cognitive biomarkers and machine learning. Neuroscience & Biobehavioral Reviews. Disponível em: https://www.sciencedirect.com/science/article/abs/pii/S0166432824004819
-
Gadad, B. S.; Jha, M. K.; Czysz, A. H.; et al. (2021). Biomarkers of Major Depressive Disorder: Knowing is Half the Battle. International Journal of Molecular Sciences. Disponível em: https://pubmed.ncbi.nlm.nih.gov/33508785/
-
Houk, J.; et al. From rodents to humans: conserved codistribution of dopaminergic with serotonergic neurons in the dorsal raphe nucleus. ScienceDirect, 2025. Disponível em:
https://www.sciencedirect.com/science/article/pii/S0969996125003900
-
Crawley, J. N.; et al. Introducing a depression-like syndrome for translational neuropsychiatry: a plea for taxonomical validity and improved comparability between humans and mice. Molecular Psychiatry, 2022. Disponível em:
https://www.nature.com/articles/s41380-022-01762-w